An enzyme

## Reaction
  3 S-adenosyl-L-methionine + a [histone H3]-L-lysine4 = 3 S-adenosyl-L-homocysteine + a [histone H3]-N6,N6,N6-trimethyl-L-lysine4 (overall reaction)
  (1a) S-adenosyl-L-methionine + a [histone H3]-L-lysine4 = S-adenosyl-L-homocysteine + a [histone H3]-N6-methyl-L-lysine4
  (1b) S-adenosyl-L-methionine + a [histone H3]-N6-methyl-L-lysine4 = S-adenosyl-L-homocysteine + a [histone H3]-N6,N6-dimethyl-L-lysine4
  (1c) S-adenosyl-L-methionine + a [histone H3]-N6,N6-dimethyl-L-lysine4 = S-adenosyl-L-homocysteine + a [histone H3]-N6,N6,N6-trimethyl-L-lysine4

## Reactions in KEGG
  Protein lysine + S-Adenosyl-L-methionine <=> Protein N6-methyl-L-lysine + S-Adenosyl-L-homocysteine (R03875)
  S-Adenosyl-L-methionine + Protein N6-methyl-L-lysine <=> S-Adenosyl-L-homocysteine + Protein N6,N6-dimethyl-L-lysine (R04866)
  S-Adenosyl-L-methionine + Protein N6,N6-dimethyl-L-lysine <=> S-Adenosyl-L-homocysteine + Protein N6,N6,N6-trimethyl-L-lysine (R04867)

## Substrates
  S-adenosyl-L-methionine; [histone H3]-L-lysine4; [histone H3]-N6-methyl-L-lysine4; [histone H3]-N6,N6-dimethyl-L-lysine4

## Products
  S-adenosyl-L-homocysteine; [histone H3]-N6,N6,N6-trimethyl-L-lysine4; [histone H3]-N6-methyl-L-lysine4; [histone H3]-N6,N6-dimethyl-L-lysine4

## Pathways
  Lysine degradation (map00310)
  Metabolic pathways (map01100)

The enzyme described above: [histone H3]-lysine4 N-trimethyltransferase
EC 2.1.1.354
Class: Transferases > Transferring one-carbon groups > Methyltransferases
Systematic name: S-adenosyl-L-methionine:[histone H3]-L-lysine4 N6-trimethyltransferase
Also called: KMT2H (gene name); KMT3C (gene name); KMT3D (gene name); KMT3E (gene name); PRDM9 (gene name); MLL5 (gene name); ASH1L (gene name); SMYD1 (gene name); SMYD2 (gene name); SMYD3 (gene name)

## Comment
  This entry describes several enzymes that successively methylate the L-lysine4 residue of histone H3 (H3K4), ultimately generating a trimethylated form. These modifications influence the binding of chromatin-associated proteins. In most cases the trimethylation of this position is associated with gene activation. EC 2.1.1.364, [histone H3]-lysine4 N-methyltransferase, describes enzymes that can catalyse only monomethylation of this substrate (the first sub-reaction of this entry); EC 2.1.1.370, [histone H3]-lysine4 N-dimethyltransferase, describes enzymes that catalyse only dimethylation of this substrate (the first two sub-reactions of this entry)

## Orthologs
  [histone H3]-lysine4 N-trimethyltransferase MLL2 (MLL2, ALR, K09187): human KMT2D
  [histone H3]-lysine4/36 N-trimethyltransferase SMYD (SMYD, K11426): human SMYD1, SMYD2, SMYD3; Arabidopsis SDG37
  [histone H3]-lysine4 N-trimethyltransferase MLL3 (MLL3, K09188): human KMT2C
  [histone H3]-lysine4 N-trimethyltransferase MLL4 (MLL4, K14959): human KMT2B
  [histone H3]-lysine4 N-trimethyltransferase ATXR3 (ATXR3, SDG2, K22748): Arabidopsis SDG2
  [histone H3]-lysine4 N-trimethyltransferase PRDM7/9 (PRDM7_9, K20796): human PRDM7, PRDM9
  [histone H3]-lysine4 N-trimethyltransferase ASH1L (ASH1L, K06101): human ASH1L
  [histone H3]-lysine4 N-trimethyltransferase MLL1 (MLL1, K09186): human KMT2A
  [histone H3]-lysine4 N-trimethyltransferase SETD1 (SETD1, SET1, K11422): human SETD1B, SETD1A; budding yeast SET1
  [histone H3]-lysine4 N-trimethyltransferase MLL5 (MLL5, K09189): human KMT2E

## History
  EC 2.1.1.354 created 1976 as EC 2.1.1.43, modified 1982, modified 1983, part transferred 2019 to EC 2.1.1.354, modified 2020

## References
  Nakamura T et al. ALL-1 is a histone methyltransferase that assembles a supercomplex of proteins involved in transcriptional regulation. Mol Cell 10:1119-28 (2002) PMID:12453419
  Hamamoto R et al. SMYD3 encodes a histone methyltransferase involved in the proliferation of cancer cells. Nat Cell Biol 6:731-40 (2004) PMID:15235609
  Blazer LL et al. PR Domain-containing Protein 7 (PRDM7) Is a Histone 3 Lysine 4 Trimethyltransferase. J Biol Chem 291:13509-19 (2016) PMID:27129774
